Chorismate biosynthesis in Streptococcus gordonii (strain Challis / ATCC 35105 / BCRC 15272 / CH1 / DL1 / V288)

Class: Metabolic intermediate biosynthesis

Sub-pathway: chorismate from D-erythrose 4-phosphate and phosphoenolpyruvate
Step 2 of 7: 3-dehydroquinate synthase, gene aroB (SGO_1373), UniProt A8AXZ4, EC 4.2.3.4
  7-phospho-2-dehydro-3-deoxy-D-arabino-heptonate = 3-dehydroquinate + phosphate [RHEA:21968]
  Cofactors: Co(2+), Zn(2+), NAD(+)
  Location: Cytoplasm
  Evidence for the pathway: by sequence model
Step 3 of 7: 3-dehydroquinate dehydratase, gene aroD (SGO_1375), UniProt A8AXZ6, EC 4.2.1.10
  3-dehydroquinate = 3-dehydroshikimate + H2O [RHEA:21096]
  Evidence for the pathway: by sequence model
Step 4 of 7: Shikimate dehydrogenase (NADP(+)), gene aroE (SGO_1374), UniProt A8AXZ5, EC 1.1.1.25
  shikimate + NADP(+) = 3-dehydroshikimate + NADPH + H(+) [RHEA:17737]
  Evidence for the pathway: by sequence model
Step 5 of 7: Shikimate kinase, gene aroK (SGO_1367), UniProt A8AXY8, EC 2.7.1.71
  shikimate + ATP = 3-phosphoshikimate + ADP + H(+) [RHEA:13121]
  Cofactors: Mg(2+)
  Location: Cytoplasm
  Function: Catalyzes the specific phosphorylation of the 3-hydroxyl group of shikimic acid using ATP as a cosubstrate.
  Evidence for the pathway: by sequence model
Step 6 of 7: 3-phosphoshikimate 1-carboxyvinyltransferase, gene aroA (SGO_1368), UniProt A8AXY9, EC 2.5.1.19
  3-phosphoshikimate + phosphoenolpyruvate => 5-O-(1-carboxyvinyl)-3-phosphoshikimate + phosphate [RHEA:21256]
  Location: Cytoplasm
  Function: Catalyzes the transfer of the enolpyruvyl moiety of phosphoenolpyruvate (PEP) to the 5-hydroxyl of shikimate-3-phosphate (S3P) to produce enolpyruvyl shikimate-3-phosphate and inorganic phosphate.
  Evidence for the pathway: by sequence model
